7-cyano-7-deazaguanine biosynthesis in Bacteroides fragilis (strain YCH46)

Class: Purine metabolism

Member: 7-cyano-7-deazaguanine synthase, gene queC (BF1465), UniProt Q64WB0, EC 6.3.4.20
  7-carboxy-7-carbaguanine + NH4(+) + 2 ATP => 7-cyano-7-carbaguanine + 2 AMP + 2 diphosphate + 2 H(+) [RHEA:27982]
  7-carboxy-7-carbaguanine + ATP + H(+) => 7-carboxyadenylyl-7-carbaguanine + diphosphate [RHEA:85175]
  7-carboxyadenylyl-7-carbaguanine + NH4(+) => 7-amido-7-carbaguanine + AMP + 2 H(+) [RHEA:85179]
  7-amido-7-carbaguanine + ATP => 7-iminomethyladenylyl-7-carbaguanine + diphosphate [RHEA:85183]
  7-iminomethyladenylyl-7-carbaguanine => 7-cyano-7-carbaguanine + AMP + H(+) [RHEA:85187]
  Cofactors: Zn(2+)
  Evidence for the pathway: by sequence model
